# Serine/threonine-protein kinase tousled-like 2 (gene TLK2, UniProt Q86UE8, HMDBP01439, locus 17q23); also called PKU-alpha, Tousled-like kinase 2

Organism: Homo sapiens
EC: 2.7.11.1
Location: Nucleus
General function: Involved in protein kinase activity
Specific function: Rapidly and transiently inhibited by phosphorylation following the generation of DNA double-stranded breaks during S- phase. This is cell cycle checkpoint and ATM-pathway dependent and appears to regulate processes involved in chromatin assembly
Domains: Pkinase (PF00069)

## Associated metabolites
Magnesium; Adenosine triphosphate; ADP

## Gene Ontology
Function: protein kinase activity; adenyl nucleotide binding; adenyl ribonucleotide binding; atp binding; protein serine/threonine kinase activity; nucleoside binding; kinase activity; transferase activity, transferring phosphorus-containing groups; transferase activity; purine nucleoside binding; binding; catalytic activity
Process: protein amino acid phosphorylation; phosphate metabolic process; metabolic process; cellular metabolic process; phosphorus metabolic process; phosphorylation

## References
PMID 15489334, PMID 18669648, PMID 19690332, PMID 18691976, PMID 19369195, PMID 15302935, PMID 19413330, PMID 17344846, PMID 9427565, PMID 10523312, PMID 11470414, PMID 12660173